Organism: Shewanella halifaxensis (strain HAW-EB4)

Member: Phosphomethylpyrimidine synthase, gene thiC (Shal_1900), UniProt B0TRP7, EC 4.1.99.17
  5-amino-1-(5-phospho-beta-D-ribosyl)imidazole + S-adenosyl-L-methionine = 4-amino-2-methyl-5-(phosphooxymethyl)pyrimidine + CO + 5'-deoxyadenosine + formate + L-methionine + 3 H(+) [RHEA:24840]
  Cofactors: [4Fe-4S] cluster
  Function: Catalyzes the synthesis of the hydroxymethylpyrimidine phosphate (HMP-P) moiety of thiamine from aminoimidazole ribotide (AIR) in a radical S-adenosyl-L-methionine (SAM)-dependent reaction.
  Evidence for the pathway: by sequence model
Member: Thiazole synthase, gene thiG (Shal_1904), UniProt B0TS89, EC 2.8.1.10
  [ThiS sulfur-carrier protein]-C-terminal-Gly-aminoethanethioate + 2-iminoacetate + 1-deoxy-D-xylulose 5-phosphate = [ThiS sulfur-carrier protein]-C-terminal Gly-Gly + 2-[(2R,5Z)-2-carboxy-4-methylthiazol-5(2H)-ylidene]ethyl phosphate + 2 H2O + H(+) [RHEA:26297]
  Location: Cytoplasm
  Evidence for the pathway: by sequence model
Member: tRNA sulfurtransferase, gene thiI (Shal_3075), UniProt B0TQ31, EC 2.8.1.4
  [ThiI sulfur-carrier protein]-S-sulfanyl-L-cysteine + a uridine in tRNA + 2 reduced [2Fe-2S]-[ferredoxin] + ATP + H(+) = [ThiI sulfur-carrier protein]-L-cysteine + a 4-thiouridine in tRNA + 2 oxidized [2Fe-2S]-[ferredoxin] + AMP + diphosphate [RHEA:24176]
  [ThiS sulfur-carrier protein]-C-terminal Gly-Gly-AMP + S-sulfanyl-L-cysteinyl-[cysteine desulfurase] + AH2 = [ThiS sulfur-carrier protein]-C-terminal-Gly-aminoethanethioate + L-cysteinyl-[cysteine desulfurase] + A + AMP + 2 H(+) [RHEA:43340]
  Location: Cytoplasm
  Evidence for the pathway: by sequence model

Pathway: thiamine diphosphate biosynthesis (cofactor biosynthesis) in Shewanella halifaxensis (strain HAW-EB4).
